sarafotoxins s6
Homo sapiens, Comparative Toxicogenomics Database, MeSH C057354

Effects on cell and tissue processes:
- sarafotoxins s6 results in increased positive regulation of vasoconstriction, in Subcutaneous Tissue, Arteries (PMID 30033381)
- titanium dioxide promotes the reaction [sarafotoxins s6 results in increased positive regulation of vasoconstriction], in Subcutaneous Tissue, Arteries (PMID 30033381)
